MNXR130696: beta-galactosidase

Reaction: beta-D-galactose (MNXM112) + 4-cyanophenol (MNXM37403) = 4-Cyanophenyl-beta-D-galactoside (MNXM166345) + H2O (WATER)
Not balanced or not checked.
Compounds:
- beta-D-galactose (MNXM112; chebi:27667), C6H12O6, charge 0, SMILES OC[C@H]1O[C@@H](O)[C@H](O)[C@@H](O)[C@H]1O
- 4-cyanophenol (MNXM37403; chebi:38622), C7H5NO, charge 0, SMILES N#CC1=CC=C(O)C=C1
- 4-Cyanophenyl-beta-D-galactoside (MNXM166345; sabiorkM:26817)
- H2O (WATER; mnx:WATER), H2O, charge 0, SMILES [H]O[H]
EC numbers: 3.2.1.23 (beta-galactosidase)

The same reaction in each source database:
- SABIO-RK 11668: H2O + 4-Cyanophenyl-beta-D-galactoside = beta-D-Galactose + 4-Cyanophenol
